# Tapentadol (USAN/INN)
KEGG drug D06007

Properties
Formula: C14H23NO
Exact mass: 221.1780
Mol weight: 221.34

Efficacy
Analgesic, Opioid receptor agonist, Noradrenaline reuptake inhibitor

Targets
OPRM1
SLC6A2 (NAT1)

Pathways of the targets
Neuroactive ligand-receptor interaction (hsa04080)
Synaptic vesicle cycle (hsa04721)

Metabolism
Enzyme: UGT

Class
Neuropsychiatric agent
DG01564  Opioid receptor agonist
DG01563  mu-Opioid receptor agonist
Analgesic
DG01984  Opioid analgesics
Metabolizing enzyme substrate
DG02924  UGT substrate

Classification
Anatomical Therapeutic Chemical (ATC) classification > N NERVOUS SYSTEM > N02 ANALGESICS > N02A OPIOIDS > N02AX Other opioids > N02AX06 Tapentadol
Drug groups > Neuropsychiatric agent > DG01564  Opioid receptor agonist > DG01563  mu-Opioid receptor agonist > DG00826  Tapentadol
Drug groups > Analgesic > DG01984  Opioid analgesics > DG00826  Tapentadol
Drug groups > Metabolizing enzyme substrate > DG02924  UGT substrate > DG00826  Tapentadol
Target-based classification of drugs > G Protein-coupled receptors > Rhodopsin family > Opioid > OPRM1
Target-based classification of drugs > Transporters > Solute carrier family > SLC6 > SLC6A2 (NAT1)
Drug metabolizing enzymes and transporters [br08309.html] > Drug metabolizing enzymes
Narcotics and psychotropics in Japan [br08308.html] > Narcotics by Cabinet Order Article 1 (163 substances)

Comment
ATC code: N02AX06
Chemical structure group: DG00826
Product (DG00826): D10199<US>

Cross-references
CAS: 175591-23-8
PubChem: 47207665
LigandBox: D06007
